Relations of Homo sapiens FASTKD2 in Comparative Toxicogenomics Database, through Pathway Commons
Pathway Commons computed the links between genes from records about chemicals. Many just mean that two genes share a chemical or a treatment in the cited papers.

FASTKD2 has its expression controlled by INS [PMID 28628672].
FASTKD2 is affected by (-)-epigallocatechin 3-gallate [PMID 22079256]; 17beta-estradiol [PMID 22467019, 31614463]; 3-isobutyl-1-methyl-7H-xanthine [PMID 28628672]; FR900359 [PMID 37730182]; Resveratrol [PMID 23557933]; Silver [PMID 26014281]; Vincristine [PMID 23649840]; acrylamide [PMID 32763439]; aflatoxin B1 [PMID 27153756]; aristolochic acid A [PMID 33212167]; auramine O [PMID 28722353]; benzo[a]pyrene [PMID 27901495, 30157460]; benzo[a]pyrene diol epoxide I [PMID 20382639]; bisphenol A [PMID 28628672]; caffeine [PMID 35688186]; deoxynivalenol [PMID 31863870]; dexamethasone [PMID 28628672]; dicrotophos [PMID 28302478]; indometacin [PMID 28628672]; ivermectin [PMID 32959892]; methylmercury chloride [PMID 28001369]; paracetamol [PMID 22230336, 29067470, 33387578]; perfluorooctanoic acid [PMID 26879310]; potassium chromate [PMID 22079256]; potassium dichromate [PMID 23718831].
FASTKD2 is affected by quercetin [PMID 21632981]; ribonucleotide; sunitinib [PMID 31533062]; thimerosal [PMID 27188386]; trichostatin A [PMID 28542535]; urethane [PMID 28818685]; valproic acid [PMID 17292431, 23179753, 25979313, 27188386, 29154799].